ACOT4 (Homo sapiens): relations recorded in Comparative Toxicogenomics Database
Pathway Commons computed the links between genes from records about chemicals. Many just mean that two genes share a chemical or a treatment in the cited papers.

ACOT4 is affected by Arsenic [PMID 25304211]; CGP 52608 [PMID 28238834]; Enterolactone [PMID 19167446]; GW 4064 [PMID 30611723]; GW 7647 [PMID 30611723]; N(alpha)-methyl-L-tryptophan [PMID 31054353]; Resveratrol [PMID 19167446]; aflatoxin B1 [PMID 20106945, 22100608, 33354967]; benzo[a]pyrene [PMID 20106945, 27901495]; butanal [PMID 26079696]; coumestrol [PMID 19167446]; cyclosporin A [PMID 20106945, 27989131]; nickel atom [PMID 25583101]; nickel sulfate [PMID 22714537]; oleic acid [PMID 30611723]; paracetamol [PMID 26690555, 29067470]; propanal [PMID 26079696]; sulforaphane [PMID 31838189].
ACOT4 is in a complex with RORA.